Ligand: RPH3A
Organism: Homo sapiens
Protein name: Rabphilin-3A

Receptors in cell-cell communication lists:
NRXN1 (Neurexin-1): listed by Baccin 2019 (via LIANA), CellTalkDB, Cellinker (via LIANA), EMBRACE (via LIANA), LRdb, OmniPath ligrecextra, Ramilowski 2015, connectomeDB2020, iTALK; secreted ligand; literature supported; PMID 8901523